Organism: Blochmanniella floridana

Sub-pathway: CMP-3-deoxy-D-manno-octulosonate from 3-deoxy-D-manno-octulosonate and CTP
Step 1 of 1: 3-deoxy-manno-octulosonate cytidylyltransferase, gene kdsB (Bfl376), UniProt Q7VR47, EC 2.7.7.38
  3-deoxy-alpha-D-manno-oct-2-ulosonate + CTP = CMP-3-deoxy-beta-D-manno-octulosonate + diphosphate [RHEA:23448]
  Location: Cytoplasm
  Function: Activates KDO (a required 8-carbon sugar) for incorporation into bacterial lipopolysaccharide in Gram-negative bacteria.
  Evidence for the pathway: by sequence model

Pathway: CMP-3-deoxy-D-manno-octulosonate biosynthesis (nucleotide-sugar biosynthesis) in Blochmanniella floridana.
